EC 2.7.11.5: [isocitrate dehydrogenase (NADP(+))] kinase

Other names: ICDH kinase/phosphatase; IDHK/P; IDH-K/P; IDH kinase; IDH kinase/phosphatase; isocitrate dehydrogenase kinase; isocitrate dehydrogenase kinase/phosphatase; isocitrate dehydrogenase kinase (phosphorylating)
Class: Transferases (EC 2.-.-.-) > Transferring phosphorus-containing groups (EC 2.7.-.-) > Protein-serine/threonine kinases (EC 2.7.11.-)
Reaction catalysed:
- L-seryl-[isocitrate dehydrogenase] + ATP = O-phospho-L-seryl-[isocitrate dehydrogenase] + ADP + H(+)
Rhea reactions: L-seryl-[isocitrate dehydrogenase] + ATP = O-phospho-L-seryl-[isocitrate dehydrogenase] + ADP + H(+) (RHEA:43540)
Comments:
- Has no activating compound but is specific for its substrate.
- Phosphorylates and inactivates EC 1.1.1.42.
- Formerly EC 2.7.1.116.

Swiss-Prot proteins (122 in 121 organisms):
- Acidovorax sp. (strain JS42): aceK (A1WCB1)
- Aeromonas hydrophila subsp. hydrophila (strain ATCC 7966 / DSM 30187 / BCRC 13018 / CCUG 14551 / JCM 1027 / KCTC 2358 / NCIMB 9240 / NCTC 8049): aceK (A0KMM4)
- Aeromonas salmonicida (strain A449): aceK (A4SQ71)
- Albidiferax ferrireducens (strain ATCC BAA-621 / DSM 15236 / T118) (Rhodoferax ferrireducens): aceK (Q21RR4)
- Anaeromyxobacter dehalogenans (strain 2CP-C): aceK (Q2IJI0)
- Anaeromyxobacter sp. (strain Fw109-5): aceK (A7HB82)
- Aromatoleum aromaticum (strain DSM 19018 / LMG 30748 / EbN1) (Azoarcus sp. (strain EbN1)): aceK (Q5P801)
- Azoarcus olearius: aceK (A1K4K7)
- Bordetella bronchiseptica (strain ATCC BAA-588 / NCTC 13252 / RB50) (Alcaligenes bronchisepticus): aceK (Q7WDP2)
- Bordetella parapertussis (strain 12822 / ATCC BAA-587 / NCTC 13253): aceK (Q7W2P4)
- Burkholderia ambifaria (strain ATCC BAA-244 / DSM 16087 / CCUG 44356 / LMG 19182 / AMMD) (Burkholderia cepacia (strain AMMD)): aceK (Q0BBE2)
- Burkholderia ambifaria (strain MC40-6): aceK (B1YNR4)
- Burkholderia cenocepacia (strain HI2424): aceK (A0KAZ7)
- Burkholderia lata (strain ATCC 17760 / DSM 23089 / LMG 22485 / NCIMB 9086 / R18194 / 383): aceK (Q39CF3)
- Burkholderia mallei (strain ATCC 23344): aceK (Q62MX7)
- Burkholderia mallei (strain NCTC 10229): aceK (A2S7Q4)
- Burkholderia mallei (strain NCTC 10247): aceK (A3MNH1)
- Burkholderia mallei (strain SAVP1): aceK (A1V827)
- Burkholderia multivorans (strain ATCC 17616 / 249): aceK (A9AE52)
- Burkholderia orbicola (strain AU 1054): aceK (Q1BT42)
- Burkholderia orbicola (strain MC0-3): aceK (B1JZD3)
- Burkholderia pseudomallei (strain 1106a): aceK (A3NQT1)
- Burkholderia pseudomallei (strain 1710b): aceK (Q3JWQ8)
- Burkholderia pseudomallei (strain 668): aceK (A3N530)
- Burkholderia pseudomallei (strain K96243): aceK (Q63Y16)
- Burkholderia thailandensis (strain ATCC 700388 / DSM 13276 / CCUG 48851 / CIP 106301 / E264): aceK (Q2T1P5)
- Burkholderia vietnamiensis (strain G4 / LMG 22486) (Burkholderia cepacia (strain R1808)): aceK (A4JIA9)
- Citrobacter koseri (strain ATCC BAA-895 / CDC 4225-83 / SGSC4696): aceK (A8ANB7)
- Colwellia psychrerythraea (strain 34H / ATCC BAA-681) (Vibrio psychroerythus): aceK (Q487A4)
- Cronobacter sakazakii (strain ATCC BAA-894) (Enterobacter sakazakii): aceK (A7MPD7)
- Cupriavidus metallidurans (strain ATCC 43123 / DSM 2839 / NBRC 102507 / CH34) (Ralstonia metallidurans): aceK (Q1LS86)
- Cupriavidus necator (strain ATCC 17699 / DSM 428 / KCTC 22496 / NCIMB 10442 / H16 / Stanier 337) (Ralstonia eutropha): aceK (Q8KLU8)
- Cupriavidus pinatubonensis (strain JMP 134 / LMG 1197) (Cupriavidus necator (strain JMP 134)): aceK (Q477B5)
- Cupriavidus taiwanensis (strain DSM 17343 / BCRC 17206 / CCUG 44338 / CIP 107171 / LMG 19424 / R1) (Ralstonia taiwanensis (strain LMG 19424)): aceK (B2AG85)
- Dechloromonas aromatica (strain RCB): aceK (Q47BD0)
- Ectopseudomonas mendocina (strain ymp) (Pseudomonas mendocina): aceK (A4XT90)
- Enterobacter sp. (strain 638): aceK (A4W5D0)
- Escherichia coli (strain 55989 / EAEC): aceK (B7LAV8)
- Escherichia coli (strain ATCC 8739 / DSM 1576 / NBRC 3972 / NCIMB 8545 / WDCM 00012 / Crooks): aceK (B1IUN6)
- Escherichia coli (strain K12 / DH10B): aceK (B1XC15)
- Escherichia coli (strain K12 / MC4100 / BW2952): aceK (C5A0V3)
- Escherichia coli (strain K12): aceK (P11071)
- Escherichia coli (strain SE11): aceK (B6I5M4)
- Escherichia coli (strain SMS-3-5 / SECEC): aceK (B1LPH3)
- Escherichia coli (strain UTI89 / UPEC): aceK (Q1R3T1)
- Escherichia coli O127:H6 (strain E2348/69 / EPEC): aceK (B7UPG7)
- Escherichia coli O139:H28 (strain E24377A / ETEC): aceK (A7ZUN0)
- Escherichia coli O157:H7: aceK (Q8X607)
- Escherichia coli O157:H7 (strain EC4115 / EHEC): aceK (B5Z0A8)
- Escherichia coli O17:K52:H18 (strain UMN026 / ExPEC): aceK (B7NFV2)
- Escherichia coli O1:K1 / APEC: aceK (A1AII6)
- Escherichia coli O45:K1 (strain S88 / ExPEC): aceK (B7MIZ8)
- Escherichia coli O6:H1 (strain CFT073 / ATCC 700928 / UPEC): aceK (Q8FB61)
- Escherichia coli O6:K15:H31 (strain 536 / UPEC): aceK (Q0TA53)
- Escherichia coli O8 (strain IAI1): aceK (B7M7S1)
- Escherichia coli O81 (strain ED1a): aceK (B7N2L5)
- Escherichia coli O9:H4 (strain HS): aceK (A8A7B3)
- Escherichia fergusonii (strain ATCC 35469 / DSM 13698 / CCUG 18766 / IAM 14443 / JCM 21226 / LMG 7866 / NBRC 102419 / NCTC 12128 / CDC 0568-73): aceK (B7LKA4)
- Idiomarina loihiensis (strain ATCC BAA-735 / DSM 15497 / L2-TR): aceK (Q5QWZ3)
- Klebsiella pneumoniae subsp. pneumoniae (strain ATCC 700721 / MGH 78578): aceK (A6TGR8)
- Klebsiella variicola (strain 342) (Klebsiella pneumoniae): aceK (B5XYC7)
- Methylibium petroleiphilum (strain ATCC BAA-1232 / LMG 22953 / PM1): aceK (A2SL82)
- Paraburkholderia phymatum (strain DSM 17167 / CIP 108236 / LMG 21445 / STM815) (Burkholderia phymatum): aceK (B2JKI4)
- Paraburkholderia phytofirmans (strain DSM 17436 / LMG 22146 / PsJN) (Burkholderia phytofirmans): aceK (B2SWU4)
- Paraburkholderia xenovorans (strain LB400): aceK (Q146J2)
- Paracidovorax citrulli (strain AAC00-1) (Acidovorax citrulli): aceK (A1TVC1)
- Pectobacterium atrosepticum (strain SCRI 1043 / ATCC BAA-672) (Erwinia carotovora subsp. atroseptica): aceK (Q6D012)
- Pectobacterium carotovorum subsp. carotovorum (strain PC1): aceK (C6DFQ3)
- Photobacterium profundum (strain SS9): aceK (Q6LUQ1)
- Photorhabdus laumondii subsp. laumondii (strain DSM 15139 / CIP 105565 / TT01) (Photorhabdus luminescens subsp. laumondii): aceK (Q7MZA0)
- Polaromonas naphthalenivorans (strain CJ2): aceK (A1VJF1)
- Polaromonas sp. (strain JS666 / ATCC BAA-500): aceK (Q124G2)
- Pseudoalteromonas atlantica (strain T6c / ATCC BAA-1087): aceK (Q15XV2)
- Pseudoalteromonas translucida (strain TAC 125): aceK1 (Q3IKY9), aceK2 (Q3IHD9)
- Pseudomonas aeruginosa (strain ATCC 15692 / DSM 22644 / CIP 104116 / JCM 14847 / LMG 12228 / 1C / PRS 101 / PAO1): aceK (Q9I3W8)
- Pseudomonas aeruginosa (strain LESB58): aceK (B7UVK3)
- Pseudomonas aeruginosa (strain UCBPP-PA14): aceK (Q02JM4)
- Pseudomonas entomophila (strain DSM 28517 / CCUG 61470 / CECT 7985 / L48): aceK (Q1I6M7)
- Pseudomonas fluorescens (strain ATCC BAA-477 / NRRL B-23932 / Pf-5): aceK (Q4KGH6)
- Pseudomonas fluorescens (strain Pf0-1): aceK (Q3KGE4)
- Pseudomonas paraeruginosa (strain DSM 24068 / PA7) (Pseudomonas aeruginosa (strain PA7)): aceK (A6V8H8)
- Pseudomonas putida (strain ATCC 47054 / DSM 6125 / CFBP 8728 / NCIMB 11950 / KT2440): aceK (Q88EA1)
- Pseudomonas putida (strain ATCC 700007 / DSM 6899 / JCM 31910 / BCRC 17059 / LMG 24140 / F1): aceK (A5W024)
- Pseudomonas putida (strain GB-1): aceK (B0KS44)
- Pseudomonas putida (strain W619): aceK (B1JCS1)
- Ralstonia nicotianae (strain ATCC BAA-1114 / GMI1000) (Ralstonia solanacearum): aceK (Q8Y2Q7)
- Ralstonia pickettii (strain 12J): aceK (B2UDV1)
- Rhodopseudomonas palustris (strain ATCC BAA-98 / CGA009): aceK (Q6NCX0)
- Rhodopseudomonas palustris (strain BisB5): aceK (Q13E74)
- Rhodopseudomonas palustris (strain HaA2): aceK (Q2J2X6)
- Rhodopseudomonas palustris (strain TIE-1): aceK (B3Q986)
- Salmonella agona (strain SL483): aceK (B5F1J4)
- Salmonella choleraesuis (strain SC-B67): aceK (Q57H42)
- Salmonella dublin (strain CT_02021853): aceK (B5FQM6)
- Salmonella enteritidis PT4 (strain P125109): aceK (B5QYG6)
- Salmonella gallinarum (strain 287/91 / NCTC 13346): aceK (B5R7Q4)
- Salmonella heidelberg (strain SL476): aceK (B4TDG1)
- Salmonella newport (strain SL254): aceK (B4T1M4)
- Salmonella paratyphi B (strain ATCC BAA-1250 / SPB7): aceK (A9N0M7)
- Salmonella paratyphi C (strain RKS4594): aceK (C0Q489)
- Salmonella schwarzengrund (strain CVM19633): aceK (B4TQM3)
- Salmonella typhi: aceK (Q8Z1V8)
- Salmonella typhimurium (strain LT2 / SGSC1412 / ATCC 700720): aceK (P51067)
- Serratia proteamaculans (strain 568): aceK (A8GKF5)
- Shigella boydii serotype 18 (strain CDC 3083-94 / BS512): aceK (B2TWJ8)
- Shigella boydii serotype 4 (strain Sb227): aceK (Q31TY7)
- Shigella dysenteriae serotype 1 (strain Sd197): aceK (Q328N5)
- Stutzerimonas stutzeri (strain A1501) (Pseudomonas stutzeri): aceK (A4VMC4)
- Xanthomonas campestris pv. campestris (strain 8004): aceK (Q4UPY1)
- Xanthomonas campestris pv. campestris (strain ATCC 33913 / DSM 3586 / NCPPB 528 / LMG 568 / P 25): aceK (Q8P4D0)
- Xanthomonas campestris pv. campestris (strain B100): aceK (B0RWU0)
- Xanthomonas citri pv. citri (strain 306): aceK (Q8PFZ0)
- Xanthomonas euvesicatoria pv. vesicatoria (strain 85-10) (Xanthomonas campestris pv. vesicatoria): aceK (Q3BNH4)
- Yersinia enterocolitica serotype O:8 / biotype 1B (strain NCTC 13174 / 8081): aceK (A1JRX0)
- Yersinia pestis: aceK (Q8ZAR7)
- Yersinia pestis (strain Pestoides F): aceK (A4TH34)
- Yersinia pestis bv. Antiqua (strain Angola): aceK (A9R541)
- Yersinia pestis bv. Antiqua (strain Antiqua): aceK (Q1CC34)
- Yersinia pestis bv. Antiqua (strain Nepal516): aceK (Q1CNT1)
- Yersinia pseudotuberculosis serotype I (strain IP32953): aceK (Q664W4)
- Yersinia pseudotuberculosis serotype O:1b (strain IP 31758): aceK (A7FDG2)
